Curated chemical-gene interactions, Comparative Toxicogenomics Database
Organism: Homo sapiens

The compound results in increased phosphorylation of protein:
- AKT1, PIK3R1 (PMID 38163560)

The compound results in increased expression of protein:
- MTOR (PMID 38163560)

Compound: danhong (MeSH C540581)
